A KEGG ortholog group

Name of this ortholog: archaeal glyceryl transferase
KEGG ortholog K28565
Symbol: aliA
EC: 2.5.1.-
